Possible Homo sapiens genes, matched automatically to the figure's text: FRS2, GRB2, SHE, BAD, RHOA, AN, TRAF6, RAC1, AEN, JUN

Caption: Pathway scheme with marked involved proteins. BMS identified proteins and proteins involved in the neurotrophin signaling pathway were matched by DAVID Bioinformatics Resources. Up and down regulated proteins in BMS are enlarged.
Paper: Proteomic profiling of whole-saliva reveals correlation between Burning Mouth Syndrome and the neurotrophin signaling pathway. Guy Krief, et al. Sci Rep. 2019;9:4794. PMC6423135, Figure 5
Pathway figure: Pathway scheme with marked involved proteins
